Drug: Centhaquine citrate (USAN)
KEGG drug D11975

Properties:
Formula: C22H25N3. C6H8O7
Exact mass: 523.2319
Mol weight: 523.58

Efficacy:
Resuscitative agent

Targets:
EDNR

Pathways of the targets:
cGMP-PKG signaling pathway (hsa04022)
Neuroactive ligand-receptor interaction (hsa04080)
Vascular smooth muscle contraction (hsa04270)

Classification:
Anatomical Therapeutic Chemical (ATC) classification > C CARDIOVASCULAR SYSTEM > C01 CARDIAC THERAPY > C01C CARDIAC STIMULANTS EXCL. CARDIAC GLYCOSIDES > C01CA Adrenergic and dopaminergic agents > C01CA28 Centhaquine
Target-based classification of drugs > G Protein-coupled receptors > Rhodopsin family > Endothelin > EDNR

Comment:
Treatment of patients with hypovolemic shock
ATC code: C01CA28
Chemical structure group: DG03144

Cross-references:
CAS: 1480809-77-5
PubChem: 497620388
